Reaction: H2O + Digalactosyl-diacylglycerol <-> Galactose + 1,2-Diacyl-3-beta-D-galactosyl-sn-glycerol (SABIO-RK)